Caption: Hypothetical representation of AR pathway regulation by IL-6 in prostate cancer cells. IL-6: Interleukin 6; MAPK: Mitogen-activated protein kinase; STAT3: Signal transducer and activator of transcription 3; AR: Androgen receptor; PSA: Prostate-specific antigen.
Paper: IL-6/IL-6R as a potential key signaling pathway in prostate cancer development. Andreia Azevedo, et al. World J Clin Oncol. 2011 Dec 10;2(12):384-396. PMC3235657, F2
Pathway figure: Hypothetical representation of AR pathway regulation by IL-6 in prostate cancer cells
